OAG
Type: metabolite

Targets:
1. TRPC2 [Trpc2] (activator, agonist; mouse; PMID 14642279)
2. TRPC3 [TRPC3] (activator, agonist; human; PMID 9930701)
3. TRPC6 [TRPC6] (activator, agonist; human; PMID 9930701)
4. TRPC7 [Trpc7] (activator, agonist; mouse; PMID 10488066)